MNXR134123: carboxylesterase

Reaction: (R)-alpha-Cyano(6-methoxy-2-naphthyl)-methanol (MNXM162879) + (1R)-cis-3-(2,2-Dichlorovinyl)-2,2-dimethylcyclopropane carboxylate (MNXM163938) = (R)-alpha-Cyano(6-methoxy-2-naphthyl)-methyl-(1R)-cis-3-(2,2-dichlorovinyl)-2,2-dimethylcyclopropane carboxylate (MNXM165336) + H2O (WATER)
Not balanced or not checked.
Compounds:
- (R)-alpha-Cyano(6-methoxy-2-naphthyl)-methanol (MNXM162879; sabiorkM:24760)
- (1R)-cis-3-(2,2-Dichlorovinyl)-2,2-dimethylcyclopropane carboxylate (MNXM163938; sabiorkM:24777)
- (R)-alpha-Cyano(6-methoxy-2-naphthyl)-methyl-(1R)-cis-3-(2,2-dichlorovinyl)-2,2-dimethylcyclopropane carboxylate (MNXM165336; sabiorkM:24778)
- H2O (WATER; mnx:WATER), H2O, charge 0, SMILES [H]O[H]
EC numbers: 3.1.1.1 (carboxylesterase)

The same reaction in each source database:
- SABIO-RK 9932: H2O + (R)-alpha-Cyano(6-methoxy-2-naphthyl)-methyl-(1R)-cis-3-(2,2-dichlorovinyl)-2,2-dimethylcyclopropane carboxylate = (R)-alpha-Cyano(6-methoxy-2-naphthyl)-methanol + (1R)-cis-3-(2,2-Dichlorovinyl)-2,2-dimethylcyclopropane carboxylate
